Relations of Homo sapiens RCC2-AS1 in Comparative Toxicogenomics Database, through Pathway Commons

RCC2-AS1 is affected by sodium arsenite [PMID 34032870].